# (S)-4CPG
Type: synthetic organic

Targets:
1. mGlu1 receptor [Grm1] (antagonist; pKi 5.4; rat; PMID 12695537)
2. mGlu5 receptor [Grm5] (antagonist; pIC50 4.6; rat; PMID 11080213)